alpha-L-Rha-(1->3)-alpha-L-FucNAc-(1->3)-alpha-L-FucNAc-(1->3)-alpha-D-GlcNAc-PP-Und (cpd47259) in ModelSEED biochemistry

formula C85H139N3O24P2, charge -2, mass 1648.986; SMILES CC(=O)N[C@@H]1[C@H](O[C@@H]2[C@H](O)[C@H](C)O[C@@H](O[C@H]3[C@H](O)[C@@H](CO)O[C@H](OP(=O)([O-])OP(=O)([O-])OC/C=C(/C)CC/C=C(/C)CC/C=C(/C)CC/C=C(/C)CC/C=C(/C)CC/C=C(/C)CC/C=C(/C)CC/C=C(/C)CC/C=C(\C)CC/C=C(\C)CCC=C(C)C)[C@@H]3NC(C)=O)[C@H]2NC(C)=O)O[C@@H](C)[C@@H](O)[C@H]1O[C@@H]1O[C@@H](C)[C@H](O)[C@@H](O)[C@H]1O; InChIKey GYKIPDKJJHJNNY-WWYKHVOQSA-L

Synonyms: alpha-L-rhamnosyl-(1->3)-alpha-L-N-acetyl-L-fucosaminyl-(1->3)-alpha-L-N-acetyl-L-fucosaminyl-(1->3)-N-acetyl-alpha-D-glucosaminyl-diphospho-ditrans,octacis-undecaprenol

MetaCyc CPD-24206

Formed in:
- H+ [outside] + alpha-L-Rha-(1->3)-alpha-L-FucNAc-(1->3)-alpha-L-FucNAc-(1->3)-alpha-D-GlcNAc-PP-Und [inside] <=> H+ [inside] + alpha-L-Rha-(1->3)-alpha-L-FucNAc-(1->3)-alpha-L-FucNAc-(1->3)-alpha-D-GlcNAc-PP-Und [outside] (rxn59372)
- dTDP-rhamnose + alpha-L-FucNAc-(1->3)-alpha-L-FucNAc-(1->3)-alpha-D-GlcNAc-PP-Und <=> H+ + dTDP + alpha-L-Rha-(1->3)-alpha-L-FucNAc-(1->3)-alpha-L-FucNAc-(1->3)-alpha-D-GlcNAc-PP-Und (rxn60124)
Consumed in:
- 2 alpha-L-Rha-(1->3)-alpha-L-FucNAc-(1->3)-alpha-L-FucNAc-(1->3)-alpha-D-GlcNAc-PP-Und <=> H+ + Bactoprenyl diphosphate + Escherichia coli serotype O:177 O antigen (rxn57171)